Intracellular molecular alterations and their effects on tumour microenvironment immune activity
BRAF Mutations and Dysregulation of the MAP Kinase Pathway Associated to Sinonasal Mucosal Melanomas. Maria Colombino, et al. J Clin Med. 2019 Oct;8(10):1577. PMC6832198, Figure 4

Intracellular molecular alterations and their effects on tumour microenvironment immune activity. Activated MAPK pathway in melanoma cells triggering immune escape mechanisms. Arrow, activating regulation, interrupted line, negative regulation. RTK, receptor tyrosine kinase. IFN, interferon. IL, interleukin. MDSC, myeloid-derived suppressor cell. TAM, tumour-associated macrophage. T-reg, regulatory T cell. DC, dendritic cell.

Candidate Homo sapiens genes, from OCR of the figure and alias matching: KIT, PTEN, MTOR, TAM
